Slc12a2 (MGI:MGI:101924)
GO-CAM causal activity model. Organism: Mus musculus.

Annotated activities:
- Slc12a2 acts causally upstream of or within branching involved in mammary gland duct morphogenesis [mutant phenotype: PMID 8864124]
- Slc12a2 acts causally upstream of or within mammary duct terminal end bud growth [mutant phenotype: PMID 12040017]
- Slc12a2 acts causally upstream of or within multicellular organism growth [mutant phenotype: PMID 12040017]
- Slc12a2 acts causally upstream of or within detection of mechanical stimulus involved in sensory perception of sound (occurs in auditory hair cell; occurs in cochlea) [mutant phenotype: PMID 16529873]
- Slc12a2 has protein binding; input Oxsr1 [physical interaction: PMID 12386165]
Other statements:
- Slc12a2 (located in apical plasma membrane) [direct assay: PMID 12386165]
- Slc12a2 (located in basolateral plasma membrane (part of epithelial cell)) [direct assay: PMID 12040017]